TBC1D27: innate immunity interactions
Curated in InnateDB. Organism: Homo sapiens.

MYD88 interacts with TBC1D27 (physical association). anti bait coimmunoprecipitation, naive B cell, polymorphonuclear cell, PMID 20676093
MYD88 physically interacts with TBC1D27 (physical interaction). pull down, PMID 20676093
TBC1D27 interacts with TRAF2 (physical association). anti bait coimmunoprecipitation, naive B cell, polymorphonuclear cell, PMID 20676093
TBC1D27 interacts with Tnfsf13b (physical association). anti tag coimmunoprecipitation, stromal cell, bone marrow, PMID 12867412
TBC1D27 physically interacts with TRAF6 (physical interaction). anti tag coimmunoprecipitation, kidney cell line, PMID 10880535; two hybrid, PMID 10880535
TRAF3 physically interacts with TBC1D27 (physical interaction). anti tag coimmunoprecipitation, B cell, B-lymphoblastoid cell line, PMID 12471121